MNXR142839: 1 acyl phosphoglycerol exchange

Reaction: 1 acyl phosphoglycerol [side 1] = 1 acyl phosphoglycerol [side 2]
Mass and charge balanced. Transport between compartments.
Compounds:
- 1 acyl phosphoglycerol (MNXM164013; biggM:1glyc_cho)

The same reaction in each source database:
- BiGG EX_1glyc_cho_e (1 acyl phosphoglycerol exchange): 1 acyl phosphoglycerol [model boundary] = 1 acyl phosphoglycerol [extracellular]
